MNXR159776: Oxidation of acid metabolite of nifedipine in hepatocytes

Reaction: Acid metabolite of nifedipine (MNXM1093427) + O2 (MNXM735438) + NADPH (MNXM738702) = Hydroxy metabolite of nifedipine (MNXM1093430) + NADP(+) (MNXM5) + H2O (WATER)
Not balanced or not checked.
Compounds:
- Acid metabolite of nifedipine (MNXM1093427; biggM:nfdac)
- O2 (MNXM735438; chebi:15379), O2, charge 0, SMILES O=O
- NADPH (MNXM738702; chebi:57783), C21H26N7O17P3, charge -4, SMILES NC(=O)C1=CN([C@@H]2O[C@H](COP(=O)([O-])OP(=O)([O-])OC[C@H]3O[C@@H](N4C=NC5=C4N=CN=C5N)[C@H](OP(=O)([O-])[O-])[C@@H]3O)[C@@H](O)[C@H]2O)C=CC1
- Hydroxy metabolite of nifedipine (MNXM1093430; biggM:nfdoh)
- NADP(+) (MNXM5; chebi:58349), C21H25N7O17P3, charge -3, SMILES NC(=O)C1=CC=C[N+]([C@@H]2O[C@H](COP(=O)([O-])OP(=O)([O-])OC[C@H]3O[C@@H](N4C=NC5=C4N=CN=C5N)[C@H](OP(=O)([O-])[O-])[C@@H]3O)[C@@H](O)[C@H]2O)=C1
- H2O (WATER; mnx:WATER), H2O, charge 0, SMILES [H]O[H]

The same reaction in each source database:
- BiGG NFDACOXDhc (Oxidation of acid metabolite of nifedipine in hepatocytes): H2O H2O + Nicotinamide adenine dinucleotide phosphate + Hydroxy metabolite of nifedipine = H+ + Nicotinamide adenine dinucleotide phosphate - reduced + O2 O2 + Acid metabolite of nifedipine
